Caption: Significantly different metabolites in metabolic pathways in different combinations. (A) The major metabolic pathways of significantly different metabolites. (B) Tetrahydrofurandiols pathway. (C) Lysine-related pathway. a, b, c, and d represent PBA0 vs. control, PBA.1 vs. control, PBA1 vs. control, and PBA5 vs. control, respectively. Solid and dashed lines represent direct and indirect procedure, respectively. Red and blue colors represent upregulation and downregulation, respectively, and gray color represents no significant change. Filled circles with black color represent metabolites in the pathway but undetected in the study.
Paper: Red-Fleshed Apple Anthocyanin Extracts Attenuate Male Reproductive System Dysfunction Caused by Busulfan in Mice. Jihua Xu, et al. Front Nutr. 2021;8:632483. PMC8268157, F9
Pathway figure: Red-Fleshed Apple Anthocyanin Extracts Attenuate Male Reproductive System Dysfunction Caused by Busulfan in Mice
